Decreased steroidogenesis, Proteomic alterations in the adult Leydig cell
Key event 640, AOP-Wiki

Level of organisation: Molecular
Cell type: Leydig cell
Component: process steroid biosynthetic process (GO:0006694), action decreased

Part of:
- Modulation of Adult Leydig Cell Function Subsequent to Proteomic Alterations in the Adult Leydig Cell (AOP 70, as molecular initiating event)